liproxstatin-1
Mus musculus, Comparative Toxicogenomics Database, MeSH C000595890

Effects on cell and tissue processes:
- liproxstatin-1 inhibits the reaction [Palmitic Acid affects cardiac muscle cell contraction], in Myocytes, Cardiac, Cells, Cultured (PMID 38906502)
- liproxstatin-1 inhibits the reaction [Thapsigargin affects cardiac muscle cell contraction], in Myocytes, Cardiac, Cells, Cultured (PMID 39477182)
- liproxstatin-1 inhibits the reaction [Glutamic Acid results in decreased cellular metabolic process], in Hippocampus, Neurons, Cell Line (PMID 31698019)
- liproxstatin-1 affects the reaction [tert-Butylhydroperoxide affects cellular response to DNA damage stimulus], in NIH 3T3 Cells (PMID 28975372)
- liproxstatin-1 inhibits the reaction [tert-Butylhydroperoxide results in increased lipid catabolic process], in NIH 3T3 Cells (PMID 28975372)
- liproxstatin-1 inhibits the reaction [Thapsigargin results in increased lipid oxidation], in Myocytes, Cardiac, Cells, Cultured (PMID 39477182)
- liproxstatin-1 inhibits the reaction [tert-Butylhydroperoxide results in increased necrotic cell death], in NIH 3T3 Cells (PMID 28975372)
- liproxstatin-1 inhibits the reaction [Sodium Fluoride results in increased positive regulation of lipid catabolic process], in Skull, Osteoblasts, Cell Line (PMID 37245782)
- liproxstatin-1 inhibits the reaction [tert-Butylhydroperoxide results in increased reactive oxygen species biosynthetic process], in NIH 3T3 Cells (PMID 28975372)
